Relations of Homo sapiens TMEM9B in Comparative Toxicogenomics Database, through Pathway Commons
Gene-to-gene relations here were derived automatically, often by joining two papers through a shared chemical. They need not mean that one gene acts on the other.

TMEM9B has its expression controlled by PPARA [PMID 19710929].
TMEM9B has its state changed by ABCB1 [PMID 25728017, 28903495]; ALAD [PMID 16341691, 19515364, 20510440, 28903495, 30025905, 30081045]; ALDH2 [PMID 28212632, 28903495]; BACH1 [PMID 28903495, 36096218]; GCLM [PMID 25728017, 28903495]; GSTT1 [PMID 25728017, 28903495]; HECTD4 [PMID 28212632, 28903495]; MT2A [PMID 22005883, 28903495]; MYL2 [PMID 28212632, 28903495]; SLC11A2 [PMID 25483413, 28903495]; SLC4A7 [PMID 17687451, 28903495]; STIM1 [PMID 24953315, 28903495]; TRPC1 [PMID 24953315, 28903495]; VDR [PMID 19515364, 20692022, 23433214, 28903495].
TMEM9B is affected by CGP 52608 [PMID 28238834]; Zinc deficiency [PMID 22171008]; aflatoxin B1 [PMID 27153756]; bisphenol A [PMID 33376534]; dicrotophos [PMID 28302478]; lead(0) [PMID 28903495]; paracetamol [PMID 22230336]; pirinixic acid [PMID 19710929]; quercetin [PMID 21632981]; valproic acid [PMID 23179753].
TMEM9B is in a complex with RORA.